Dinitrochlorobenzene
Sus scrofa, Comparative Toxicogenomics Database, MeSH D004137

Interactions in context:
- GSTP1 protein affects the metabolism of Dinitrochlorobenzene (PMID 14573868)
